RHEA:18253: malate dehydrogenase (oxaloacetate-decarboxylating) (NADP(+))

Enzyme classification: EC 1.1.1.40, malate dehydrogenase (oxaloacetate-decarboxylating) (NADP(+))
Equation: (S)-malate + NADP(+) = pyruvate + CO2 + NADPH
Left side:
- (S)-malate [(S)-malate(2−)]: CHEBI:15589; formula C4H4O5, charge -2; SMILES O=C([O-])C[C@H](O)C(=O)[O-]
- NADP(+) [NADP(3−)]: CHEBI:58349; formula C21H25N7O17P3, charge -3; SMILES NC(=O)c1ccc[n+]([C@@H]2O[C@H](COP(=O)([O-])OP(=O)([O-])OC[C@H]3O[C@@H](n4cnc5c(N)ncnc54)[C@H](OP(=O)([O-])[O-])[C@@H]3O)[C@@H](O)[C@H]2O)c1
Right side:
- pyruvate: CHEBI:15361; formula C3H3O3, charge -1; SMILES CC(=O)C(=O)[O-]
- CO2 [carbon dioxide]: CHEBI:16526; formula CO2, charge 0; SMILES O=C=O
- NADPH [NADPH(4−)]: CHEBI:57783; formula C21H26N7O17P3, charge -4; SMILES NC(=O)C1=CN([C@@H]2O[C@H](COP(=O)([O-])OP(=O)([O-])OC[C@H]3O[C@@H](n4cnc5c(N)ncnc54)[C@H](OP(=O)([O-])[O-])[C@@H]3O)[C@@H](O)[C@H]2O)C=CC1
Reaction SMILES (left to right): O=C([O-])C[C@H](O)C(=O)[O-].NC(=O)C1=CC=C[N+]([C@@H]2O[C@H](COP(=O)([O-])OP(=O)([O-])OC[C@H]3O[C@@H](N4C=NC5=C4N=CN=C5N)[C@H](OP(=O)([O-])[O-])[C@@H]3O)[C@@H](O)[C@H]2O)=C1>>CC(=O)C(=O)[O-].O=C=O.NC(=O)C1=CN([C@@H]2O[C@H](COP(=O)([O-])OP(=O)([O-])OC[C@H]3O[C@@H](N4C=NC5=C4N=CN=C5N)[C@H](OP(=O)([O-])[O-])[C@@H]3O)[C@@H](O)[C@H]2O)C=CC1
Status: approved, chemically balanced.
Gene Ontology function: GO:0004473 malate dehydrogenase (decarboxylating) (NADP+) activity
Cross-references: M-CSA M0021; EcoCyc MALIC-NADP-RXN; MetaCyc MALIC-NADP-RXN; Reactome R-HSA-9012036.4; Reactome R-HSA-9012349.4; KEGG R00216

Enzymes curated in Swiss-Prot (32 proteins, 27 organisms):
- Arabidopsis thaliana (Mouse-ear cress): NADP-ME1, NADP-dependent malic enzyme 1 (O82191; experimental; PMID:16113210); NADP-ME4, NADP-dependent malic enzyme 4, chloroplastic (Q9CA83; experimental; PMID:16113210); NADP-ME2, NADP-dependent malic enzyme 2 (Q9LYG3; experimental; PMID:16113210); NADP-ME3, NADP-dependent malic enzyme 3 (Q9XGZ0; experimental; PMID:16113210)
- Bacillus subtilis (strain 168): ytsJ, Bifunctional malic/malolactic enzyme (O34962; experimental; PMID:16788182, PMID:33824210)
- Escherichia coli (strain K12): maeB, NADP-dependent malic enzyme (P76558; experimental; PMID:17557829)
- Halomonas elongata (strain ATCC 33173 / DSM 2581 / NBRC 15536 / NCIMB 2198 / 1H9): maeB, NADP-dependent malic enzyme (E1V8J1; experimental; PMID:28081159)
- Homo sapiens (Human): ME1, NADP-dependent malic enzyme (P48163; physiological direction left-to-right and right-to-left; experimental; PMID:7622060, PMID:7757881, PMID:8187880, PMID:8804575); ME3, NADP-dependent malic enzyme, mitochondrial (Q16798; physiological direction left-to-right and right-to-left; experimental; PMID:7818469)
- Rattus norvegicus (Rat): Me1, NADP-dependent malic enzyme (P13697; physiological direction left-to-right and right-to-left; experimental; PMID:2416344)
- Zea mays (Maize): MOD1, NADP-dependent malic enzyme, chloroplastic (P16243; physiological direction left-to-right; experimental; PMID:31235877)
- Anas platyrhynchos (Mallard) (Anas boschas): ME1, NADP-dependent malic enzyme (P28227)
- Columba livia (Rock dove): ME1, NADP-dependent malic enzyme (P40927)
- Dictyostelium discoideum (Social amoeba): malA, NADP-dependent malic enzyme (Q6TU48)
- Flaveria pringlei: MODA, NADP-dependent malic enzyme, chloroplastic (P36444)
- Flaveria trinervia (Clustered yellowtops) (Oedera trinervia): MOD1, NADP-dependent malic enzyme, chloroplastic (P22178)
- Gallus gallus (Chicken): ME1, NADP-dependent malic enzyme (Q92060; physiological direction left-to-right and right-to-left; by similarity)
- Haemophilus influenzae (strain ATCC 51907 / DSM 11121 / KW20 / Rd): maeB, NADP-dependent malic enzyme (P43837)
- Mesembryanthemum crystallinum (Common ice plant) (Cryophytum crystallinum): MOD1, NADP-dependent malic enzyme (P37223)
- Mus musculus (Mouse): Me1, NADP-dependent malic enzyme (P06801; physiological direction left-to-right and right-to-left; by similarity); Me3, NADP-dependent malic enzyme, mitochondrial (Q8BMF3; physiological direction left-to-right and right-to-left; by similarity)
- Neocallimastix frontalis (Rumen fungus): Malic enzyme, hydrogenosomal (P78715)
- Oryza sativa subsp. japonica (Rice): ME6, NADP-dependent malic enzyme, chloroplastic (P43279)
- Phaseolus vulgaris (Kidney bean) (French bean): ME1, NADP-dependent malic enzyme (P12628)
- Populus euphratica (Euphrates poplar): NADP-dependent malic enzyme (P84539; by similarity)
- Populus trichocarpa (Western balsam poplar) (Populus balsamifera subsp. trichocarpa): NADP-dependent malic enzyme (P34105)
- Rhizobium meliloti (strain 1021) (Ensifer meliloti) (Sinorhizobium meliloti): tme, NADP-dependent malic enzyme (O30808)
- Rickettsia prowazekii (strain Madrid E): RP373, Probable NADP-dependent malic enzyme (Q9ZDF6)
- Salmonella typhimurium (strain LT2 / SGSC1412 / ATCC 700720): maeB, NADP-dependent malic enzyme (Q9ZFV8)
- Solanum lycopersicum (Tomato) (Lycopersicon esculentum): NADP-dependent malic enzyme, chloroplastic (P37222)
- Sus scrofa (Pig): ME1, NADP-dependent malic enzyme (Q29558; physiological direction left-to-right and right-to-left; by similarity)
- Vitis vinifera (Grape): NADP-dependent malic enzyme (P51615)

Literature: PMID:13563505, PMID:13842495, PMID:13834657, PMID:13834656, PMID:18871257, PMID:13084629
